MNXR171902: reaction in the MetaNetX namespace

Reaction: GDP + alpha-L-fucosyl-(1->2)-beta-D-galactosyl-(1->3)-N-acetyl-D-galactosamine + H(+) = GDP-beta-L-fucose + beta-D-galactosyl-(1->3)-N-acetyl-D-galactosamine
Mass and charge balanced.

The same reaction in each source database:
- Rhea 62964: beta-D-galactosyl-(1->3)-N-acetyl-D-galactosamine + GDP-beta-L-fucose = alpha-L-fucosyl-(1->2)-beta-D-galactosyl-(1->3)-N-acetyl-D-galactosamine + GDP + H(+)
